Increase, Ovarian follicle breakdown leads to Decrease, Oogenesis
Key event relationship 2107, AOP-Wiki
Upstream event: Increase, Ovarian follicle breakdown
Downstream event: Decrease, Oogenesis

Part of:
- DNA methyltransferase inhibition leading to population decline (2) (AOP 337)